Caption: Proposed biogenetic pathway to (+)-angustilongine G 8 and (+)-angustilongine H 9.
Paper: Bisindole Alkaloids from the Alstonia Species: Recent Isolation, Bioactivity, Biosynthesis, and Synthesis . Kamal P. Pandey, et al. Molecules. 2021 Jun;26(11):3459. PMC8201064, F1
Pathway figure: Bisindole Alkaloids from the Alstonia Species: Recent Isolation, Bioactivity, Biosynthesis, and Synthesis
